Integrated stress response (ISR)
Diabetes, obesity, and insulin resistance in COVID-19: molecular interrelationship and therapeutic implications. Andrey Santos, et al. Diabetol Metab Syndr. 2021;13:23. PMC7919999, F4

Integrated stress response (ISR). The ISR signaling pathway initiates when distinct stressors activate at least one member of a family of four serine/threonine kinases—PERK, PKR, HRI, GCN2, and these activations will converge to induce phosphorylation of eIF2a on serine. At least two of the four serine/threonine kinases activated by distinct stressors—PKR and PERK—can downregulate the insulin signaling pathway through serine phosphorylation of insulin receptor substrates, attenuating insulin action. Specifically for COVID-19, fragments of viral RNA can activate PKR, which will induce IRS-1 serine phosphorylation and consequently insulin resistance
